Aniline Compounds
Mesocricetus auratus, Comparative Toxicogenomics Database, MeSH D000814

Interactions in context:
- NAT2 protein results in increased acetylation of Aniline Compounds analog (PMID 15627487)
